MNXR194013: reaction in the MetaNetX namespace

Reaction: PMF (MNXM01) [side 1] + alpha-D-Tyv-(1->3)-alpha-D-Man-(1->4)-alpha-L-Rha-(1->3)-alpha-D-Gal-di-trans,octa-cis-undecaprenyl diphosphate (MNXM1120434) [side 2] = PMF (MNXM01) [side 2] + alpha-D-Tyv-(1->3)-alpha-D-Man-(1->4)-alpha-L-Rha-(1->3)-alpha-D-Gal-di-trans,octa-cis-undecaprenyl diphosphate (MNXM1120434) [side 1]
Mass and charge balanced. Transport between compartments.
Compounds:
- PMF (MNXM01; mnx:PMF), H, charge 1, SMILES [H+]
- alpha-D-Tyv-(1->3)-alpha-D-Man-(1->4)-alpha-L-Rha-(1->3)-alpha-D-Gal-di-trans,octa-cis-undecaprenyl diphosphate (MNXM1120434; chebi:157674), C79H130O24P2, charge -2, SMILES CC(C)=CCC/C(C)=C/CC/C(C)=C/CC/C(C)=C\CC/C(C)=C\CC/C(C)=C\CC/C(C)=C\CC/C(C)=C\CC/C(C)=C\CC/C(C)=C\CC/C(C)=C\COP(=O)([O-])OP(=O)([O-])O[C@H]1O[C@H](CO)[C@H](O)[C@H](O[C@@H]2O[C@@H](C)[C@H](O[C@H]3O[C@H](CO)[C@@H](O)[C@H](O[C@H]4O[C@H](C)[C@@H](O)C[C@@H]4O)[C@@H]3O)[C@@H](O)[C@H]2O)[C@H]1O
EC numbers: 7.5.99.a

The same reaction in each source database:
- MetaCyc TRANS-RXN-433: alpha-D-Tyv-(1->3)-alpha-D-Man-(1->4)-alpha-L-Rha-(1->3)-alpha-D-Gal-PP-Und [inside] + H+ [outside] => alpha-D-Tyv-(1->3)-alpha-D-Man-(1->4)-alpha-L-Rha-(1->3)-alpha-D-Gal-PP-Und [outside] + H+ [inside]
